Reaction: Reduced glutathione + p-Chlorophenylglyoxal <-> p-Chloro-S-mandelylglutathione (SABIO-RK)

Escherichia coli: lactoylglutathione lyase (EC 4.4.1.5).
  - Reduced glutathione + p-Chlorophenylglyoxal => p-Chloro-S-mandelylglutathione; rate law Michaelis-Menten; recombinant; pH 7, 25 °C; Km(p-Chlorophenylglyoxal) 2e-05 M
Rattus norvegicus: lactoylglutathione lyase (EC 4.4.1.5), Glo1 (Q6P7Q4). Source: Purification and kinetic study of glyoxalase-I from rat liver, erythrocytes, brain and kidney (PMID 953039).
  - Reduced glutathione + p-Chlorophenylglyoxal => p-Chloro-S-mandelylglutathione; tissue erythrocyte; rate law Michaelis-Menten; pH 7, 25 °C; concentration(p-Chlorophenylglyoxal) 0 to 0.003 M, concentration(Reduced glutathione) 0.003 M, Km(p-Chlorophenylglyoxal) 2e-05 M, Vmax 0.02818 mol s^-1 g^-1
  - p-Chlorophenylglyoxal + Reduced glutathione => p-Chloro-S-mandelylglutathione; tissue liver; rate law Michaelis-Menten; concentration(p-Chlorophenylglyoxal) 0 to 0.003 M, concentration(Reduced glutathione) 0.003 M, Vmax 0.01147 mol s^-1 g^-1, Km(p-Chlorophenylglyoxal) 2e-05 M
Saccharomyces cerevisiae: lactoylglutathione lyase (EC 4.4.1.5).
  - p-Chlorophenylglyoxal + Reduced glutathione => p-Chloro-S-mandelylglutathione; rate law Michaelis-Menten; recombinant; pH 7, 25 °C; Km(p-Chlorophenylglyoxal) 4e-05 M